MNXR152111: 2-hydroxyisoflavanone synthase

Reaction: (2S)-liquiritigenin + a reduced flavin + O2 = (2R,3S)-2,4',7-trihydroxyisoflavanone + an oxidized flavin + H2O
Not balanced or not checked.
Compounds:
- (2S)-liquiritigenin (MNXM1370925; chebi:28777), C15H12O4, charge 0, SMILES O=C1C[C@@H](C2=CC=C(O)C=C2)OC2=C1C=CC(O)=C2
- a reduced flavin (MNXM728238; chebi:62787), C12H11N4O2*, charge 0, SMILES [*]N1C2=CC(C)=C(C)C=C2NC2=C1NC(=O)NC2=O
- O2 (MNXM735438; chebi:15379), O2, charge 0, SMILES O=O
- (2R,3S)-2,4',7-trihydroxyisoflavanone (MNXM722745; chebi:63325), C15H12O5, charge 0, SMILES O=C1C2=C(C=C(O)C=C2)O[C@@H](O)[C@@H]1C1=CC=C(O)C=C1
- an oxidized flavin (MNXM729100; chebi:60531), C12H8N4O2*, charge -1, SMILES [*]N1C2=CC(C)=C(C)C=C2N=C2C(=O)[N-]C(=O)N=C21
- H2O (WATER; mnx:WATER), H2O, charge 0, SMILES [H]O[H]
EC numbers: 1.14.14.87 (2-hydroxyisoflavanone synthase)

The same reaction in each source database:
- MetaCyc RXN-3283: (2S)-liquiritigenin + a reduced [NADPH-hemoprotein reductase] + dioxygen => (2R,3S)-2,4',7-trihydroxyisoflavanone + an oxidized [NADPH-hemoprotein reductase] + H2O
